Text mining of the figure suggests these Homo sapiens genes: AGO2, AGO1, ME1, DERA, DROSHA

Caption: RNA interference (RNAi) pathway members in malacostracans. a Exogenous viral dsRNA is imported into the cytoplasm and is cleaved by the endoribonuclease from the RNase III family, Dicer. Cleaved fragments of dsRNA are known as small interfering RNAs (siRNAs). Dicer contains both Piwi/Argonaute/Zwille (PAZ) and helicase domains. Dicer activates the RNA-induced silencing complex (RISC), which is comprised of Argonaute-2 and the transactivating response RNA-binding protein (TRBP). Single-stranded siRNAs are incorporated into a RISC complex, upon which the siRNAs form complementary base-pairing to target mRNA and mRNA cleavage ensues. Other RISC-associated proteins include R2D2 and Loquacious in D. melanogaster. Dicer is also involved in microRNA (miRNA) biogenesis. Encoded by the genome, miRNAs are involved in the regulation of gene expression in the RNAi pathway. Transcribed by RNA polymerase II, Pri-miRNA is a long primary transcript of miRNAs and is processed into a stem-loop containing pre-miRNA by the microprocessor complex consisting of a ribonuclease III enzyme Drosha and Pasha, which is also known as DGCR8, protein. Pre-miRNA enters the cytoplasm and is cleaved by Dicer to generate a mature miRNA that is then integrated into the RISC complex. The miRNA-targeted transcript is either degraded or silenced. Phylogenetic trees of b Dicer, c Drosha, d TRBP and e Pasha are constructed using the maximum-likelihood method from an amino acid multiple sequence alignment. Taxa labels are depicted as their respective colour codes. Bootstrap support values (n = 1000) for all trees can be found in Additional file : Figure S14. Scale bar represents substitution per site
Paper: Comparative genomic analysis of innate immunity reveals novel and conserved components in crustacean food crop species. Alvina G. Lai, et al. BMC Genomics. 2017;18:389. PMC5437397, F7
Pathway figure: RNA interference (RNAi) pathway members in malacostracans
